# (Man)6
KEGG glycan G06119

Properties:
- Mass: 990.9
- Composition: (Man)6

Cross-references:
- CCSD
- :
- 19432
- 24484
- 32575
- 34384
- 50370
- GlyTouCan:
- G43697DU
- JCGGDB:
- JCGG-STR029436

References:
- Tojo M et al. Structure of the D-mannan of Candida stellatoidea IFO 1397 strain. Comparison with that of the phospho-D-mannan of Candida albicans NIH B-792 strain. Carbohydr Res 199:215-26 (1990) PMID:2164449
